Organism: Homo sapiens
Assembly: Heterohexamer

Components:
1. ZW10 (Centromere/kinetochore protein zw10 homolog, UniProt O43264), 2 copies
2. KNTC1 (Kinetochore-associated protein 1, UniProt P50748), 2 copies
3. ZWILCH (Protein zwilch homolog, UniProt Q9H900), 2 copies

Reactome: R-HSA-377885
Evidence: physical interaction evidence used in manual assertion (ECO:0000353); intact:EBI-15854178
References: PMID 28320825, PMID 25849506

Complex: RZZ complex
Complex Portal accession: CPX-6017
Also called: Rod-Zwilch-Zw10 complex

A kinetochore component required for mitotic spindle assembly checkpoints. Builds a fibrous corona that assembles on mitotic kinetochores before microtubule attachment to promote chromosome alignment and robust spindle assembly checkpoint signaling. Required for the assembly of the dynein-dynactin and MAD1-MAD2 (CPX-85) complexes onto kinetochores.

Properties: Forms highly intertwined, elongated particles.

Gene Ontology: regulation of attachment of spindle microtubules to kinetochore (GO:0051988); RZZ complex (GO:1990423); kinetochore microtubule (GO:0005828)